MNXR202529: reaction in the MetaNetX namespace

Reaction: NADH (MNXM10) + H(+) (MNXM1) + NH4(+) (MNXM729302) + hexanal (MNXM8718) = hexylamine (MNXM56491) + NAD(+) (MNXM8) + H2O (WATER)
Mass and charge balanced.

The same reaction in each source database:
- Rhea 76831: hexylamine + NAD(+) + H2O = hexanal + NH4(+) + NADH + H(+)
